One subsystem of Published model mus_musculus, a genome-scale metabolic model of an organism that the file does not name: 8 reactions.
The model file names no subsystems; reactions are grouped by the subsystem or pathway that their identifiers have in BiGG, VMH, KEGG or MetaCyc, so a group may be only a fragment of its pathway.

1. L-Ascorbate:hydrogen-peroxide oxidoreductase
   2 H2O + L-Dehydroascorbate => H2O2 + Ascorbate  (cytosol)

2. ascorbate:acceptor oxidoreductase
   Ascorbate <=> H+ + Monodehydroascorbate  (cytosol)

3. rxn00449
   Ascorbate <=> L-xylo-Hexulonolactone  (cytosol)

4. myo-Inositol:oxygen oxidoreductase
   Oxygen + myo-Inositol => H2O + D-Glucuronate  (cytosol)

5. D-Glucuronolactone:NAD+ oxidoreductase
   2 H2O_mt [cytosol] + NAD+_mt [mitochondria] + D-Glucuronolactone_mt [mitochondria] <=> NADH_mt [cytosol] + H+_mt [cytosol] + D-Glucarate_mt [mitochondria]

6. D-Glucuronolactone:NAD+ oxidoreductase
   2 H2O + D-Glucuronolactone <=> NADH + H+ + D-Glucarate  (cytosol)

7. L-gulono-1,4-lactone:oxygen 3-oxidoreductase
   Oxygen + L-Gulono-1,4-lactone => H2O2 + L-xylo-Hexulonolactone  (cytosol)

8. rxn06670
   2-Dehydro-3-deoxy-D-xylonate <=> NADH + (4S)-5-Hydroxy-2,4-dioxopentanoate  (cytosol)

Subsystem: Ascorbate and aldarate metabolism